# N1x-N1y:*-C6a:C1y+C5x-C1y+C5x
KEGG reaction class RC00253 (atom-type changes at the reaction centre, the different atoms and the matched atoms)

## Substrate-product pairs
* Carboxybiotin-carboxyl-carrier protein / Holo-[carboxylase]
* Biotinyl-[protein] / Carboxybiotinyl-[protein]

## Reactions
* ATP + Holo-[carboxylase] + HCO3- <=> ADP + Orthophosphate + Carboxybiotin-carboxyl-carrier protein (R04385)
* Acetyl-CoA + Carboxybiotin-carboxyl-carrier protein <=> Malonyl-CoA + Holo-[carboxylase] (R04386)
* Malonyl-[acyl-carrier protein] + Biotinyl-[protein] <=> Acetyl-[acyl-carrier protein] + Carboxybiotinyl-[protein] (R08936)
* Carboxybiotinyl-[protein] + H+ <=> Biotinyl-[protein] + CO2 (R09509)

## Orthologs
* acetyl-CoA carboxylase, biotin carboxylase subunit [EC:6.4.1.2 6.3.4.14] (K01961)
* acetyl-CoA carboxylase carboxyl transferase subunit alpha [EC:6.4.1.2 2.1.3.15] (K01962)
* acetyl-CoA carboxylase carboxyl transferase subunit beta [EC:6.4.1.2 2.1.3.15] (K01963)
* acetyl-CoA carboxylase / biotin carboxylase 1 [EC:6.4.1.2 6.3.4.14 2.1.3.15] (K11262)
* acetyl-CoA/propionyl-CoA/long-chain acyl-CoA carboxylase, biotin carboxylase, biotin carboxyl carrier protein [EC:6.4.1.2 6.4.1.3 6.4.1.- 6.3.4.14] (K11263)
* acetyl-CoA/propionyl-CoA carboxylase [EC:6.4.1.2 6.4.1.3 2.1.3.15] (K15036)
* acetyl-CoA/propionyl-CoA carboxylase carboxyl transferase subunit [EC:6.4.1.2 6.4.1.3 2.1.3.15] (K18472)
* carboxybiotin decarboxylase [EC:7.2.4.1] (K20509)
